Curated chemical-gene interactions, Comparative Toxicogenomics Database
Organism: Homo sapiens

Effects on cell and tissue processes:
- the compound results in increased positive regulation of cell death, in HL-60 Cells (PMID 16158945)
- the compound results in increased positive regulation of cell death, in Mouth, Epithelial Cells, Cell Line, Tumor (PMID 16158945)
- the compound results in increased positive regulation of cell death, in Dental Pulp, Cells, Cultured (PMID 16158945)

Compound: rhapontin (MeSH C023538)
